Systematic Analysis of Essential Genes Reveals New Regulators of G protein Signaling
Systematic Analysis of Essential Genes Reveals New Regulators of G protein Signaling. Steven D. Cappell, et al. Mol Cell. ;38(5):746-757. PMC2919228, F6

The Cdc34/SCF complex targets several known substrates in the pheromone response pathway. Known substrates of Cdc34/SCF are shown in dark grey. Likely substrates of the SCF are shown in light grey. SCFCdc4 substrates that have been verified using in vitro ubiquitination assays are designated with an asterisk (*).

Possible Homo sapiens genes, matched automatically to the figure's text: CDC42, RHO, FAR1
